# Psmc5 (protease (prosome, macropain) 26S subunit, ATPase 5)

Organism: Mus musculus
Source: PhosphoSitePlus regulatory sites

Modified sites with a known effect (1):
- S120 phosphorylation: RVALRNDsYTLHKIL | domain Prot_ATP_ID_OB | function: enzymatic activity, induced | note: induces peptidase and ATPase activity | PMID 33658307

Protein type: Nuclear receptor co-regulator; Proteasome complex; Ubiquitin conjugating system
UniProt: P62196
